SynGO synapse annotation of Nrn1
GO-CAM causal activity model. Organism: Mus musculus.
Rationale: Figure 3C: Whole-cell patch-clamp recordings in the granule cell layer of the DG in acute hippocampal slices measured the spontaneous miniature post-synaptic currents (mEPSCs). mEPSCs occur with lower frequency at the DG of cpg15 KO mice at P7 and persists at 2 mo of age, but is less significant. Figure 3D: In the P7 DG of cpg15 KO mice, mEPSC amplitudes were also reduced; however, this deficit was no longer observed by 2 mo of age. These results suggest that during development, cpg15 KO mice have fewer and less mature functional synapses. Figure 4B: The density of asymmetric synapses on dendritic spines was measured by unbiased stereology, cpg15 KO mice had spine synapse densities in the DG that were 26% lower than wild-type controls at 2 mo of age. Taken together, CPG15 might act to stabilize nascent synapses on dendritic spines, resulting in spine and arbor stabilization and synaptic maturation.. Experimental description: To generate general cpg15-null mice, cpg15flox/+ mice were crossed to an adenovirus EIIa promoter-driven Cre transgenic line in C57BL/6 background [Jackson Laboratory, B6.FVB-TgN(EIIa-cre)C5379Lmgd] (Lakso et al. 1996). Progeny of this cross that were heterozygous for the cpg15-null allele (cpg15+/-) were intercrossed to obtain homozygous cpg15-null mice (cpg15-/-). The absence of floxed cpg15 genomic sequence, cpg15 mRNA, and CPG15 protein was confirmed by Southern blots of tail genomic DNA (Sambrook et al. 1989), Northern blots on brain RNA (Fujino et al. 2003), and Western blots, respectively
Gene products: Nrn1

Annotated activities:
1. activity of Nrn1 [electron microscopy, knockout, patch-clamp recording: PMID 22190461]
   part of: regulation of synapse maturation (occurs in hippocampal formation) [PMID 22190461]